Biosynthesis pathways and receptors of AA-derived eicosanoids and their influence on cDC migration
Beyond CCR7: dendritic cell migration in type 2 inflammation. Audrey Meloun, et al. Front Immunol. 2025;16(NA). PMC11906670, F2

Biosynthesis pathways and receptors of AA-derived eicosanoids and their influence on cDC migration. Eicosanoids are bioactive lipids primarily derived from AA, a 20-carbon polyunsaturated fatty acid released from membrane phospholipids by cPLA2. AA metabolism occurs through two main biosynthetic pathways: the COX pathway and the LOX pathway. In the COX pathway, constitutive COX-1 and inducible COX-2 enzymes convert AA into PGH2, a precursor for various prostanoids, including prostaglandins, prostacyclin, and thromboxanes. PGE2, synthesized via COX-2 and PGES, acts on EP1-4 receptors. PGE2 signaling through EP2 and EP4 receptors on cDCs enhances CCR7 expression and function, promoting cDC migration toward dLNs and facilitating their localization within the T cell areas. PGD2, produced through the COX-2/PGDS pathway, signals via DP1 and DP2 (CRTH2) receptors. Unlike PGE2, PGD2 signaling through DP1 receptors on DCs downregulates CCR7 expression and enhances their ability to promote Th2 cell differentiation. In the LOX pathway, 5-LOX converts AA into 5-HPETE and LTA4. LTA4 is further processed into leukotrienes. LTC4 synthase/LTC4S catalyzes the formation of LTC4, which is subsequently converted to LTD4 and LTE4. LTC4, LTD4, and LTE4, collectively known as cysteinyl leukotrienes, interact with CysLT1, CysLT2, and CysLT3 receptors. On DCs, CysLT1 receptor signaling supports CCR7-mediated mobilization of cDCs from peripheral tissues to dLNs. Additionally, LTA4 hydrolase/LTA4H produces LTB4, which binds to BLT1 and BLT2 receptors and acts as a potent chemoattractant for neutrophils. Overall, during steady-state and type 1/type 17 immune responses, the PGE2 signaling pathway enhances CCR7 expression and CCR7-dependent cDC migration. However, during the initiation of type 2 immunity, the LOX and COX pathways are activated and interact, particularly through mediators such as LTC4, LTD4, and PGD2. This coordinated mechanism promotes Th2 cell-mediated immunity while ensuring efficient guidance of DCs to dLNs under conditions of reduced CCR7 activity. Figure created with Biorender

Possible Homo sapiens genes, matched automatically to the figure's text: LOX, CCR7, CYSLTR1, CYSLTR2, MT-CO1, LTA
